Protein: USP8 (ubiquitin specific peptidase 8)
Species: Homo sapiens
Database: PhosphoSitePlus regulatory sites
Protein type: DEUBIQUITINASE; EC 3.4.19.12; Protease; Ubiquitin conjugating system; Ubiquitin-specific protease
UniProt: P40818

Modified sites with a known effect (3):
- Y717 phosphorylation: PSKLKRSySSPDITQ | process: cell cycle regulation | note: trichoplein-mediated inhibition of ciliogenesis | PMID 29472535
- S718 phosphorylation: SKLKRSYsSPDITQA | function: molecular association, regulation; enzymatic activity, inhibited | process: cell cycle regulation | protein binding: 14-3-3 beta (induced); 14-3-3 sigma (induced); 14-3-3 epsilon (induced) | note: USP8 is activated in M phase and has less 14-3-3s associated; stabilization of RTKs | PMID 17720156; 26214742; 29880877
- Y810 phosphorylation: DYFNRNCyQDDINRS | domain UCH | process: cell cycle regulation | note: trichoplein-mediated inhibition of ciliogenesis | PMID 29472535
